Tetrahydrofolate interconversion in Acinetobacter baylyi (strain ATCC 33305 / BD413 / ADP1)

Class: One-carbon metabolism

Member: Bifunctional protein FolD 1, gene folD1 (ACIAD2553), UniProt Q6F9E6, EC 1.5.1.5, 3.5.4.9
  (6R)-5,10-methylene-5,6,7,8-tetrahydrofolate + NADP(+) = (6R)-5,10-methenyltetrahydrofolate + NADPH [RHEA:22812]
  (6R)-5,10-methenyltetrahydrofolate + H2O = (6R)-10-formyltetrahydrofolate + H(+) [RHEA:23700]
  Function: Catalyzes the oxidation of 5,10-methylenetetrahydrofolate to 5,10-methenyltetrahydrofolate and then the hydrolysis of 5,10-methenyltetrahydrofolate to 10-formyltetrahydrofolate.
  Evidence for the pathway: by sequence model
Member: Bifunctional protein FolD 2, gene folD2 (ACIAD2847), UniProt Q6F8N7, EC 1.5.1.5, 3.5.4.9
  (6R)-5,10-methylene-5,6,7,8-tetrahydrofolate + NADP(+) = (6R)-5,10-methenyltetrahydrofolate + NADPH [RHEA:22812]
  (6R)-5,10-methenyltetrahydrofolate + H2O = (6R)-10-formyltetrahydrofolate + H(+) [RHEA:23700]
  Evidence for the pathway: by sequence model
Member: Serine hydroxymethyltransferase, gene glyA (ACIAD2255), UniProt Q6FA66, EC 2.1.2.1
  (6R)-5,10-methylene-5,6,7,8-tetrahydrofolate + glycine + H2O = (6S)-5,6,7,8-tetrahydrofolate + L-serine [RHEA:15481]
  Cofactors: pyridoxal 5'-phosphate
  Location: Cytoplasm
  Function: Catalyzes the reversible interconversion of serine and glycine with tetrahydrofolate (THF) serving as the one-carbon carrier. This reaction serves as the major source of one-carbon groups required for the biosynthesis of purines, thymidylate, methionine, and other important biomolecules. Also exhibits THF-independent aldolase activity toward beta-hydroxyamino acids, producing glycine and aldehydes, via a retro-aldol mechanism.
  Evidence for the pathway: by sequence model
